N-Cyclopropylammeline (cpd09847) in ModelSEED biochemistry

formula C6H9N5O, charge 0, mass 167.0; SMILES Nc1nc(=O)nc(NC2CC2)[nH]1; InChIKey YWSPFJMRXWALBW-UHFFFAOYSA-N

Synonyms: 2-Hydroxy-4-amino-6-(cyclopropylamino)-1,3,5-triazine; 2-hydroxy-4-amino-6-(cyclopropylamino)-1,3,5-triazine

KEGG C14148; MetaCyc CPD-7404

Formed in:
- H2O + H+ + Cyromazine => NH3 + N-Cyclopropylammeline (rxn04779, EC 3.5.4.-)
Consumed in:
- H2O + H+ + N-Cyclopropylammeline => NH3 + N-Cyclopropylammelide (rxn04780, EC 3.5.4.-)